4-hydroxyphenylacetate degradation in Salmonella paratyphi A (strain ATCC 9150 / SARB42)

Class: Aromatic compound metabolism

Sub-pathway: pyruvate and succinate semialdehyde from 4-hydroxyphenylacetate
Step 7 of 7: 4-hydroxy-2-oxo-heptane-1,7-dioate aldolase, gene hpcH (SPA1744), UniProt Q5PG96, EC 4.1.2.52
  4-hydroxy-2-oxoheptanedioate = succinate semialdehyde + pyruvate [RHEA:25788]
  Cofactors: a divalent metal cation
  Evidence for the pathway: by sequence model
